A KEGG ortholog group

[Reactions catalysed]
* 5-[[(4,7-Dihydroxy-2-oxo-2H-1-benzopyran-3-yl)amino]carbonyl]-4-methyl-1H-pyrrole-3-carboxylate + 3-Amino-4,7-dihydroxycoumarin + ATP + 2 S-Adenosyl-L-methionine <=> Coumermic acid + AMP + Diphosphate + 2 S-Adenosyl-L-homocysteine (R06778)
* S-Adenosyl-L-methionine + 8-Demethylnovobiocic acid <=> S-Adenosyl-L-homocysteine + Novobiocic acid (R10454)

[Pathways]
* Novobiocin biosynthesis (map00401)
* Metabolic pathways (map01100)
* Biosynthesis of secondary metabolites (map01110)

[Functional classification]
* Enzymes > 2. Transferases > 2.1  Transferring one-carbon groups > 2.1.1  Methyltransferases > 2.1.1.284  this ortholog

Name of this ortholog: 8-demethylnovobiocic acid C8-methyltransferase
KEGG ortholog K12705
Symbol: novO, couO
EC: 2.1.1.284

[References]
* Steffensky M et al. Identification of the novobiocin biosynthetic gene cluster of Streptomyces spheroides NCIB 11891. Antimicrob Agents Chemother 44:1214-22 (2000) doi:10.1128/AAC.44.5.1214-1222.2000
* Sattely ES et al. Total biosynthesis: in vitro reconstitution of polyketide and nonribosomal peptide pathways. Nat Prod Rep 25:757-93 (2008) doi:10.1039/b801747f
